C1a-C2a:*-*:C2c-C2c; C1b-C1y:*-C1y:C2b+C8y-C2x+C8y; C2b-C1y:*-C1y:C1b+C2c-C1x+C2c; C2b-C2x:*-*:C1b+C2c-C1y+C2y; C2c-C2y:*-*:C1a+C1b+C2b-C1a+C1x+C2x
KEGG reaction class RC03067 (atom-type changes at the reaction centre, the different atoms and the matched atoms)

## Substrate-product pairs
- Cannabidiolic acid / Cannabigerolate

## Reactions
- Cannabigerolate + Oxygen <=> Cannabidiolic acid + Hydrogen peroxide (R10160)

## Pathways
- Biosynthesis of various plant secondary metabolites (rn00999)
- Metabolic pathways (rn01100)
- Biosynthesis of secondary metabolites (rn01110)

## Orthologs
- cannabidiolic acid synthase [EC:1.21.3.8] (K20502)
